Pathway: L-tryptophan biosynthesis
Organism: Bacillus anthracis (strain CDC 684 / NRRL 3495)

Class: Amino-acid biosynthesis

Sub-pathway: L-tryptophan from chorismate
Step 2 of 5: Anthranilate phosphoribosyltransferase, gene trpD (BAMEG_3340), UniProt C3LAW1, EC 2.4.2.18
  N-(5-phospho-beta-D-ribosyl)anthranilate + diphosphate = 5-phospho-alpha-D-ribose 1-diphosphate + anthranilate [RHEA:11768]
  Cofactors: Mg(2+)
  Function: Catalyzes the transfer of the phosphoribosyl group of 5-phosphorylribose-1-pyrophosphate (PRPP) to anthranilate to yield N-(5'-phosphoribosyl)-anthranilate (PRA).
  Evidence for the pathway: by sequence model
Step 3 of 5: N-(5'-phosphoribosyl)anthranilate isomerase, gene trpF (BAMEG_3338), UniProt C3LAV9, EC 5.3.1.24
  N-(5-phospho-beta-D-ribosyl)anthranilate = 1-(2-carboxyphenylamino)-1-deoxy-D-ribulose 5-phosphate [RHEA:21540]
  Evidence for the pathway: by sequence model
Step 4 of 5: Indole-3-glycerol phosphate synthase, gene trpC (BAMEG_3339), UniProt C3LAW0, EC 4.1.1.48
  1-(2-carboxyphenylamino)-1-deoxy-D-ribulose 5-phosphate + H(+) = (1S,2R)-1-C-(indol-3-yl)glycerol 3-phosphate + CO2 + H2O [RHEA:23476]
  Evidence for the pathway: by sequence model
Step 5 of 5: Tryptophan synthase alpha chain, gene trpA (BAMEG_3336), UniProt C3LAV7, EC 4.2.1.20
  (1S,2R)-1-C-(indol-3-yl)glycerol 3-phosphate + L-serine = D-glyceraldehyde 3-phosphate + L-tryptophan + H2O [RHEA:10532]
  Evidence for the pathway: by sequence model
Step 5 of 5: Tryptophan synthase beta chain, gene trpB (BAMEG_3337), UniProt C3LAV8, EC 4.2.1.20
  (1S,2R)-1-C-(indol-3-yl)glycerol 3-phosphate + L-serine = D-glyceraldehyde 3-phosphate + L-tryptophan + H2O [RHEA:10532]
  Cofactors: pyridoxal 5'-phosphate
  Evidence for the pathway: by sequence model
